Curated chemical-gene interactions, Comparative Toxicogenomics Database
Organism: Canis lupus familiaris

Effects on cell and tissue processes:
- the compound results in increased regulation of blood pressure, in Arteries (PMID 2802259)
- the compound results in increased vasodilation, in Coronary Vessels (PMID 10410823)

Compound: Nisoldipine (MeSH D015737)
